Reaction: L-Glutamate + GDP-4-dehydro-D-rhamnose <-> 2-Oxoglutarate + NH3 + GDP-4-keto-3,6-dideoxy-D-mannose (SABIO-RK)

Yersinia pseudotuberculosis: enzyme. Source: Biosynthesis of colitose: expression, purification, and mechanistic characterization of GDP-4-keto-6-deoxy-D-mannose-3-dehydrase (ColD) and GDP-L-colitose synthase (ColC) (PMID 15610039).
  - L-Glutamate + GDP-4-dehydro-D-rhamnose => NH3 + GDP-4-keto-3,6-dideoxy-D-mannose + 2-Oxoglutarate; cofactor Pyridoxal phosphate; rate law Ping Pong Bi Bi; recombinant; pH 7, 37 °C; Km(GDP-4-dehydro-D-rhamnose) 8.5e-06 M, concentration(L-Glutamate) 0.004 to 0.024 M, Km(L-Glutamate) 0.0014 M, kcat 0.6 s^-1, concentration(unknown compound) 9e-08 M, concentration(GDP-4-dehydro-D-rhamnose) 1e-05 to 6e-05 M, concentration(Pyridoxal phosphate) 5e-07 M